Pathway figure: Tumor microenvironment modulation through mTOR
Paper: mTOR at the Transmitting and Receiving Ends in Tumor Immunity. Yakir Guri, et al. Front Immunol. 2018;9:578. PMC5890199, F2

Caption: Tumor microenvironment modulation through mTOR. mTOR inhibition induces memory cytotoxic CD8 + T lymphocytes (CTL) formation while reducing effector CTL function, critical for cellular antitumor response. In dendritic cells, lifespan and the expression of costimulatory molecules is increased upon mTOR suppression, leading to improved foreign-antigen recognition. On the other hand, metabolic NK-cell function, essential for antitumor response, is diminished upon mTOR inhibition. Myeloid derived stem cells (MDSC), regulatory T cells (Tregs), tumor-associated macrophages (TAM), and cancer-associated fibroblasts (CAF) contribute to tumor immune-evasion and tumor growth. The immune-suppressive environment generated through MDSC is limited through mTOR blockage by restraining MDSC accumulation. Similarly, anti-inflammatory TAM may be skewed toward a more pro-inflammatory profile upon mTOR inhibition. CAF secrete various cytokines promoting tumor growth and therapy resistance, counteracted by mTOR blockage. In contrast, Tregs are preferentially differentiated upon mTOR downregulation. Within the majority of cancer cells, the PI3K–mTOR–AKT pathway is upregulated, driving PD-L1 expression maintaining an immune-suppressive state within the tumor microenvironment: a process that may be interrupted through mTOR inhibition. However, not all therapeutic targets of mTOR inhibition seem to be beneficial, such as reducing effector CTL function and T-Reg differentiation. Accordingly, rationale exists to combine anti-PD-1/PD-L1 or anti-CTLA-4 and mTOR inhibitors, alleviating reduced CTL effector function and Treg differentiation.
